1-Methyl-3-isobutylxanthine
Opsanus tau, Comparative Toxicogenomics Database, MeSH D015056

Effects on cell and tissue processes:
- 1-Methyl-3-isobutylxanthine inhibits the reaction [[Calcimycin co-treated with Tetradecanoylphorbol Acetate] results in increased reactive oxygen species biosynthetic process], in Macrophages (PMID 1723051)
- 1-Methyl-3-isobutylxanthine inhibits the reaction [Calcimycin results in increased reactive oxygen species biosynthetic process], in Macrophages (PMID 1723051)
- 1-Methyl-3-isobutylxanthine inhibits the reaction [Tetradecanoylphorbol Acetate results in increased reactive oxygen species biosynthetic process], in Macrophages (PMID 1723051)
- 1-Methyl-3-isobutylxanthine inhibits the reaction [tributyltin results in increased reactive oxygen species biosynthetic process], in Macrophages (PMID 1723051)
